SBML model, repository sybila/biodivine-boolean-models: Budding Yeast Cell Cycle

Publication: PMID 23049686

It has been suggested that irreducible sets of states in Probabilistic Boolean Networks correspond to cellular phenotype. In this study, we identify such sets of states for each phase of the budding yeast cell cycle. We find that these “ergodic sets” underly the cyclin activity levels during each phase of the cell cycle. Our results compare to the observations made in several laboratory experiments as well as the results of differential equation models. Dynamical studies of this model: (i) indicate that under stochastic external signals the continuous oscillating waves of cyclin activity and the opposing waves of CKIs emerge from the logic of a Boolean-based regulatory network without the need for specific biochemical/kinetic parameters; (ii) suggest that the yeast cell cycle network is robust to the varying behavior of cell size (e.g., cell division under nitrogen deprived conditions); (iii) suggest the irreversibility of the Start signal is a function of logic of the G1 regulon, and changing the structure of the regulatory network can render start reversible.

Compartments: extracellular; cytosol

Species
- BuddingCP: symbol S_5; in extracellular; fixed. Represents the Budding Checkpoint [1].
- Start: symbol S_9; in extracellular; fixed. Represents the Start Checkpoint [1].
- SpindleCP: symbol S_17; in extracellular; fixed. Represents the Spindle Checkpoint [1].
- Size: symbol S_19; in extracellular; fixed. Represents the Cell Size Signal [1].
- Cln2: symbol S_1; in cytosol; initial 0; levels 0-1. Cln2p [Saccharomyces cerevisiae S288c]
- Swi5: symbol S_2; in cytosol; initial 0; levels 0-1. Transcriptional factor SWI5 (Saccharomyces cerevisiae) UniProt ID: P08153
- Sic1: symbol S_3; in cytosol; initial 0; levels 0-1. Protein SIC1 (Saccharomyces cerevisiae) UniProt ID: P38634
- Clb2: symbol S_4; in cytosol; initial 0; levels 0-1. Clb2p [Saccharomyces cerevisiae S288c]
- Clb5: symbol S_6; in cytosol; initial 0; levels 0-1. S-phase entry cyclin-5 (Saccharomyces cerevisiae) UniProt ID: P30283
- MEN: symbol S_7; in cytosol; initial 0; levels 0-1. This node represents the MEN (miototic exit network) [1]. A mitotic pathway [2]
- FEAR: symbol S_8; in cytosol; initial 0; levels 0-1. This node represents the FEAR Network [1]. Cdc fourteen early anaphase release-- a mitotic pathway (from Budding Yeast Cell Cycle 2009) [2]
- Cdc20: symbol S_10; in cytosol; initial 0; levels 0-1. APC/C activator protein CDC20 (Saccharomyces cerevisiae)
- Yhp1: symbol S_11; in cytosol; initial 0; levels 0-1. Homeobox protein Yhp1p [
- Cdc14: symbol S_12; in cytosol; initial 0; levels 0-1. Tyrosine-protein phosphatase CDC14 (Saccharomyces cerevisiae) UniProt ID: Q00684
- Cln3: symbol S_13; in cytosol; initial 0; levels 0-1. G1/S-specific cyclin CLN3 (Saccharomyces cerevisiae)
- Whi5: symbol S_14; in cytosol; initial 0; levels 0-1. Whi5p [Saccharomyces cerevisiae S288c]
- Swe1: symbol S_15; in cytosol; initial 0; levels 0-1. Swe1p [Saccharomyces cerevisiae S288c]
- SFF: symbol S_16; in cytosol; initial 0; levels 0-1. Represents the yeast cell cycle transcription factor: Swi Five Factor [1]. Transcript factor complex including: Fkh2 and Ndd1 [2] Nuclear division defective protein 1 Uniprot AccessionID: Q08887 Fork head protein homolog 2 UniProt AccessionID: P4
- SMBF: symbol S_18; in cytosol; initial 0; levels 0-1. The positive feedback loop that exists between Cln2 and SBFo is here termed SMBF [1].
- Cdh1: symbol S_20; in cytosol; initial 0; levels 0-1. PC/C activator protein CDH1 (Saccharomyces cerevisiae) UniProt ID: P53197

Logical rules
- Cln2: level 1 if S_18 = 1 and S_9 = 1; otherwise 0
   inputs: SMBF (activates), Start (activates)
   SMBF and START are both required to activate Cln 2 [1,2,3,4].
- Swi5: level 1 if S_12 = 1 and S_16 = 1 and not (S_2 = 1) and not (S_4 = 1); otherwise 0
   inputs: SFF (activates), Swi5 (inhibits), Cdc14 (activates), Clb2 (inhibits)
   Cdc14 and SFF are required for activation of Swi5. This activation can only occur when Swi5 is inactive. Clb2 is an inhibitor of Swi5 and is dominant over the activators [1,2,3,4].
- Sic1: level 1 if S_2 = 1 and not (S_6 = 1 and not (S_12 = 1) or S_4 = 1 and not (S_12 = 1) or S_1 = 1 and not (S_12 = 1)) or S_3 = 1 and not (S_6 = 1 and not (S_12 = 1) or S_4 = 1 and not (S_12 = 1) or S_1 = 1 and not (S_12 = 1)) or not (S_2 = 1 or S_6 = 1 or S_12 = 1 or S_4 = 1 or S_1 = 1 or S_3 = 1); otherwise 0
   inputs: Swi5 (activates), Clb5 (inhibits), Cdc14 (activates), Clb2 (inhibits), Cln2 (inhibits), Sic1 (activates)
   Sic1 is independently activated by itself and by Swi5. Cln2, Clb5, and Clb2 are all inhibitors of Sic1and are dominant over all activators. However, presence of Cdc14 stops the activity of the inhibitors [1].
- Clb2: level 1 if S_16 = 1 and not (S_20 = 1 and S_10 = 1 or S_10 = 1 and S_20 = 1 or S_15 = 1) or not (S_15 = 1 or S_16 = 1 or S_20 = 1 or S_10 = 1 or S_3 = 1); otherwise 0
   inputs: Swe1 (inhibits), SFF (activates), Cdh1 (dual effect), Cdc20 (dual effect), Sic1 (inhibits)
   SFF activates Clb2. Swe1 and the joint action of Cdc20 and Cdh1 deactivate Clb2 and are dominant over the activity of SFF. Sic1 deactivates Clb2, but is not dominant over SFF [1].
- Clb5: level 1 if S_18 = 1 and not (S_3 = 1 or S_10 = 1); otherwise 0
   inputs: SMBF (activates), Cdc20 (inhibits), Sic1 (inhibits)
   SMBF is an activator of Clb5. Sic1 and Cdc20 are independent inhibitors of Clb 5 and are dominant over SMBF [1] .
- MEN: level 1 if S_8 = 1 and S_4 = 1; otherwise 0
   inputs: FEAR (activates), Clb2 (activates)
   FEAR activates MEN in the presence of Clb2 [1,2,3,4].
- FEAR: level 1 if S_10 = 1; otherwise 0
   inputs: Cdc20 (activates)
   Cdc20 activates the FEAR network [1,2].
- Cdc20: level 1 if S_17 = 1 and S_4 = 1 and S_16 = 1; otherwise 0
   inputs: SFF (activates), Clb2 (activates), SpindleCP (activates)
   SpindleCP activates Cdc20 when SFF and Clb2 are also active [1,2,3].
- Yhp1: level 1 if S_18 = 1; otherwise 0
   inputs: SMBF (activates)
   SMBF is a positive regulator of Yhp1 [1,2,3,4].
- Cdc14: level 1 if S_7 = 1 and S_8 = 1; otherwise 0
   inputs: MEN (activates), FEAR (activates)
   MEN activates Cdc14 when FEAR is also active [1,2,3].
- Cln3: level 1 if S_19 = 1 and not (S_11 = 1); otherwise 0
   inputs: Yhp1 (inhibits), Size (activates)
   Cell size activates Cln3, while Yhp1 deactivates Cln3 and is dominant over the activity of Cln3 [1,2].
- Whi5: level 1 if not (S_1 = 1 and S_9 = 1 or S_13 = 1 and S_9 = 1) or not (S_9 = 1 or S_13 = 1 or S_1 = 1); otherwise 0
   inputs: Start (activates), Cln3 (inhibits), Cln2 (inhibits)
   START is a postive regulator of Whi5. Cln3 and Cln2 are both negative regulators of Whi5 and is dominant over START [1].
- Swe1: level 1 if not (S_5 = 1) or not (S_5 = 1); otherwise 0
   inputs: BuddingCP (inhibits)
   Budding CP inhibits Swe1 [1,2,3,4].
- SFF: level 1 if S_4 = 1; otherwise 0
   inputs: Clb2 (activates)
- SMBF: level 1 if not (S_4 = 1 or S_14 = 1) or not (S_14 = 1 or S_4 = 1); otherwise 0
   inputs: Whi5 (inhibits), Clb2 (inhibits)
   Whi5, Clb2 and Yhp1 are each independent deactivators of SMBF. In the absence of inhibitors, SMBF is active [1].
- Cdh1: level 1 if S_12 = 1 or not (S_6 = 1 or S_12 = 1 or S_4 = 1 or S_1 = 1); otherwise 0
   inputs: Clb5 (inhibits), Cdc14 (activates), Clb2 (inhibits), Cln2 (inhibits)
   Cdc14 activates Cdh1 while Clb2, Clb5 and Cln2 all deactivate Cdh1. The activity of Cdc14 is dominant over all negative regulators [1].